Equation: abieta-7,13-dien-18-al + NAD(+) + H2O = abieta-7,13-dien-18-oate + NADH + 2 H(+)
Left side:
- abieta-7,13-dien-18-al [abietal]: CHEBI:29509; formula C20H30O, charge 0; SMILES CC(C)C1=CC2=CC[C@@H]3[C@](C)(CCC[C@@]3(C)C=O)[C@H]2CC1
- NAD(+) [NAD(1−)]: CHEBI:57540; formula C21H26N7O14P2, charge -1; SMILES NC(=O)c1ccc[n+]([C@@H]2O[C@H](COP(=O)([O-])OP(=O)([O-])OC[C@H]3O[C@@H](n4cnc5c(N)ncnc54)[C@H](O)[C@@H]3O)[C@@H](O)[C@H]2O)c1
- H2O [water]: CHEBI:15377; formula H2O, charge 0; SMILES O
Right side:
- abieta-7,13-dien-18-oate [abietate]: CHEBI:35680; formula C20H29O2, charge -1; SMILES CC(C)C1=CC2=CC[C@@H]3[C@](C)(CCC[C@@]3(C)C(=O)[O-])[C@H]2CC1
- NADH [NADH(2−)]: CHEBI:57945; formula C21H27N7O14P2, charge -2; SMILES NC(=O)C1=CN([C@@H]2O[C@H](COP(=O)([O-])OP(=O)([O-])OC[C@H]3O[C@@H](n4cnc5c(N)ncnc54)[C@H](O)[C@@H]3O)[C@@H](O)[C@H]2O)C=CC1
- 2 x H(+) [hydron]: CHEBI:15378; formula H, charge 1; SMILES [H+]
Reaction SMILES (left to right): [H]C(=O)[C@]1(C)CCC[C@@]2(C)[C@@]1([H])CC=C1C=C(C(C)C)CC[C@@]12[H].NC(=O)C1=CC=C[N+]([C@@H]2O[C@H](COP(=O)([O-])OP(=O)([O-])OC[C@H]3O[C@@H](N4C=NC5=C4N=CN=C5N)[C@H](O)[C@@H]3O)[C@@H](O)[C@H]2O)=C1.[H]O[H]>>[H][C@@]12CC=C3C=C(C(C)C)CC[C@]3([H])[C@@]1(C)CCC[C@@]2(C)C(=O)[O-].NC(=O)C1=CN([C@@H]2O[C@H](COP(=O)([O-])OP(=O)([O-])OC[C@H]3O[C@@H](N4C=NC5=C4N=CN=C5N)[C@H](O)[C@@H]3O)[C@@H](O)[C@H]2O)C=CC1.[H+].[H+]
Status: approved, chemically balanced.

Literature: PMID:12232380, PMID:8311462

Enzyme classification: EC 1.2.1.74, abieta-7,13-dien-18-al dehydrogenase
Gene Ontology function: GO:0036188 abieta-7,13-dien-18-al (NAD+) dehydrogenase activity
Cross-references: MetaCyc RXN-10624; KEGG R06357
Rhea entry RHEA:26225.
